Reaction: 4alpha-hydroxyformyl-4beta-methyl-5alpha-cholest-8-en-3beta-ol + 2 an oxidized b-type cytochrome + 2 H2O = 4alpha-hydroxymethyl-4beta-methyl-5alpha-cholest-8-en-3beta-ol + 2 a reduced b-type cytochrome + O2
Not balanced or not checked.
Compounds:
- 4alpha-hydroxyformyl-4beta-methyl-5alpha-cholest-8-en-3beta-ol (MNXM726079; chebi:87046), C29H48O2, charge 0, SMILES CC(C)CCC[C@@H](C)[C@H]1CC[C@H]2C3=C(CC[C@]12C)[C@@]1(C)CC[C@H](O)[C@@](C)(C=O)[C@@H]1CC3
- an oxidized b-type cytochrome (MNXM726594; metacycM:Cytochromes-B-Oxidized), C34H30FeN4O4*, charge -1, SMILES [*][Fe-]123N4C5=CC6=[N+]1C(=CC1=C(C=C)C(C)=C(C=C7C(C)=C(CCC(=O)[O-])C(=[N+]72)C=C4C(CCC(=O)[O-])=C5C)N13)C(C)=C6C=C
- H2O (WATER; mnx:WATER), H2O, charge 0, SMILES [H]O[H]
- 4alpha-hydroxymethyl-4beta-methyl-5alpha-cholest-8-en-3beta-ol (MNXM726095; chebi:87045), C29H50O2, charge 0, SMILES CC(C)CCC[C@@H](C)[C@H]1CC[C@H]2C3=C(CC[C@]12C)[C@@]1(C)CC[C@H](O)[C@@](C)(CO)[C@@H]1CC3
- a reduced b-type cytochrome (MNXM726611; metacycM:Cytochromes-B-Reduced), C34H30FeN4O4*, charge -2, SMILES [*][Fe-2]123N4C5=CC6=[N+]1C(=CC1=C(C=C)C(C)=C(C=C7C(C)=C(CCC(=O)[O-])C(=[N+]72)C=C4C(CCC(=O)[O-])=C5C)N13)C(C)=C6C=C
- O2 (MNXM735438; chebi:15379), O2, charge 0, SMILES O=O

The same reaction in each source database:
- MetaCyc: 4alpha-hydroxymethyl-4beta-methyl-5alpha-cholesta-8-en-3beta-ol + dioxygen + 2 a ferrocytochrome b5 + 2 H+ => 4alpha-formyl-4beta-methyl-5alpha-cholesta-8-en-3beta-ol + 2 H2O + 2 a ferricytochrome b5

Names: 4alpha-hydroxymethyl-4beta-methyl-5alpha-cholesta-8-en-3beta-ol 4-dehydrogenase

Source identifiers: MetaCyc RXN66-16
MetaNetX MNXR123680
